copper bis(3,5-diisopropylsalicylate)
Rattus norvegicus, Comparative Toxicogenomics Database, MeSH C030865

Interactions in context:
- copper bis(3,5-diisopropylsalicylate) inhibits the reaction [Streptozocin results in decreased expression of FOXA2] (PMID 23795780)
- Dinoprostone inhibits the reaction [IL1B protein results in increased abundance of copper bis(3,5-diisopropylsalicylate)] (PMID 11286988)
